Organism: multiple species (generic pathway)

Steps (the source gives no order; links and order are inferred where one step's product is used by another):

(1) Unknown transition
ProCRF (Pro Corticotropin-Releasing Factor) [endoplasmic reticulum] → CRF [exocytic vesicle]
Leads to: step 2

(2) Transport
CRF [exocytic vesicle] → CRF
Catalysed by: Stress
Activated by: SNARE COMPLEX [exocytic vesicle]
Where:
  SNARE COMPLEX: family of Homo sapiens VAMP8, SNAP29, SNAP25, VAMP1, VAMP2, STX3, VAMP3, SNAP23; Arabidopsis thaliana SNAP33, SNAP29, SNAP30; Aspergillus nidulans FGSC A4 ANIA_08769; Bos taurus VAMP3, VAMP8, VAMP1, VAMP2, SNAP25; Caenorhabditis briggsae A0AAE9JL12; Caenorhabditis elegans snap-29, aex-4, snb-1, ric-4; Canis lupus familiaris VAMP8; Danio rerio snap25b, stx3b, snap25a, vamp2, vamp8; Drosophila melanogaster nSyb, Snap24, Snap25, Snap29, Syb; Gallus gallus SNAP25; Macaca mulatta SNAP29, SNAP25, VAMP8, STX3, VAMP2, SNAP23; Monodelphis domestica SNAP25, STX3, F6XYX9; Mus musculus Snap25, Vamp1, Snap23, Stx3, Vamp8, Snap29, Vamp3, Vamp2; Ornithorhynchus anatinus SNAP25; Pan troglodytes SNAP25, STX3, VAMP2, VAMP3, SNAP29, SNAP23; Rattus norvegicus Snap29, Vamp1, Stx3, Vamp2, Vamp3, Vamp8; Saccharomyces cerevisiae S288C SNC2, SNC1; Schizosaccharomyces pombe 972h- syb1; Strongylocentrotus purpuratus GeneID_373401
Leads to: step 3

(3) Heterodimer association
CRF + Complex (GDP/G-Protein/ TRH Receptor) [cytosol] → Complex (GDP/G-Protein/ TRH Receptor/CRF) [cytosol]
Where:
  Complex (GDP/G-Protein/ TRH Receptor) = complex of G-Protein, CRHR1, GDP
  G-Protein: family of Homo sapiens GNG2, GNA14, GNB5, GNG4, GNB1, GNG7, GNAQ, GNAL, GNG3, GNB4, GNGT2, GNG10, GNB2, GNB3, GNA11, GNG12, GNG8, GNG5; Anopheles gambiae AGAP005912, 1277119, 1281667, 1276580, AGAP005911; Arabidopsis thaliana GB1; Aspergillus nidulans FGSC A4 sfaD; Bos taurus GNA11, GNB4, GNG12, GNG5, GNGT2, GNG8, GNB2, GNG7, GNG3, GNAQ, GNB1, GNB3, GNG2, GNG4, GNA14, GNG10; Branchiostoma floridae LOC118430472; Caenorhabditis elegans gpc-1, egl-30, gpb-1, gpb-2, gsa-1; Canis lupus familiaris GNB4, A0A8I3PWP4, LOC119877015, GNG8, GNB1, GNG3; Cryptococcus deneoformans JEC21 CND03830; Danio rerio gng7, gnb5a, gnb3a, gng3, A0A8M3ANZ5, gnaq, gngt2a, gnb1a, gnb3b, gnal, gna11b, gng5, gnb4a, gnb5b, gnb1b; Dictyostelium discoideum gpbA; Dictyostelium purpureum DICPUDRAFT_93216; Drosophila melanogaster Gbeta76C, Galphaf, Gbeta13F, Galphas, Galphaq, Gbeta5; Gallus gallus GNB4, RCJMB04_22c19, GNG5, GNB1, GNAL, RCJMB04_23b22; Ixodes scapularis Gbeta13F; Macaca mulatta GNB4, GNB5, GNG7, GNG4, GNA11, GNB1, GNG12, GNA14, GNG5, LOC694289, GNB3, GNG2; Monodelphis domestica GNG8, GNG3, GNG12, GNB4, GNAL, GNA11, GNG10, GNG4, LOC100011567, A0A5F8GE23, LOC100011605, GNB1, GNB3, A0A5F8HKY5; Mus musculus Gnb1, Gng10, Gna14, Gnb5, Gng2, Gng12, Gna11, Gnb4, Gnal, Gng4, Gngt2, Gnb2, Gng3, Gng7, Gng8, Gnas, Gnb3, Gnaq, Gng5; Neurospora crassa OR74A gnb-1; Ornithorhynchus anatinus GNG5, GNG2, GNB4, GNG4, GNB1, GNG7; Pan troglodytes GNG12, GNG4, GNB4, GNA14, GNB2, GNB5, GNG5, GNG3, GNG10, GNAQ, GNB3; Rattus norvegicus Gnb3, Gng7, Gng3, Gng12, Gnb1, Gng5, Gnb2, Gna14, Gng8, Gna11; Saccharomyces cerevisiae S288C STE4; Schizosaccharomyces pombe 972h- git5; Sclerotinia sclerotiorum 1980 UF-70 SS1G_03482; Xenopus tropicalis gng3, gng7, gng2
  CRHR1: family of Homo sapiens CRHR1, CRHR2; Danio rerio crhr1; Gallus gallus CRHR2, CRHR1; Macaca mulatta CRHR1; Mus musculus Crhr1, Crhr2; Pan troglodytes CRHR1, CRHR2; Rattus norvegicus Crhr2, Crhr1
  Complex (GDP/G-Protein/ TRH Receptor/CRF) = complex of GDP, CRHR1, CRF, G-Protein
  CRF: family of Homo sapiens CRH; Bos taurus CRH; Danio rerio crhb; Gallus gallus CRH; Macaca mulatta CRH; Mus musculus Crh; Pan troglodytes CRH; Rattus norvegicus Crh
Leads to: step 4

(4) Dissociation
GTP + Complex (GDP/G-Protein/ TRH Receptor/CRF) → Complex (TRH Receptor/CRF) + Complex (GTP/G-Protein) {active} + GDP
Location: cytosol
Where:
  Complex (TRH Receptor/CRF) = complex of CRF, CRHR1
  Complex (GTP/G-Protein) {active} = complex of G-Protein, GTP
Leads to: step 5

(5) Transcription
Product: proopiomelanocortin (RNA)
Template: s66
Location: nucleus
Regulated by: Complex (GTP/G-Protein) {active} [cytosol]
Leads to: step 6

(6) Translation
Product: proopiomelanocortin [endoplasmic reticulum]
Template: proopiomelanocortin (RNA) [nucleus]
Where:
  proopiomelanocortin: family of Homo sapiens POMC; Bos taurus POMC; Danio rerio pomca, pomcb; Monodelphis domestica POMC; Mus musculus Pomc; Pan troglodytes POMC; Rattus norvegicus Pomc
Leads to: step 7

(7) Dissociation
proopiomelanocortin [endoplasmic reticulum] → beta-endorphin [exocytic vesicle] + ACTH [exocytic vesicle]
Where:
  beta-endorphin: family of Homo sapiens POMC; Bos taurus POMC; Danio rerio pomca, pomcb; Monodelphis domestica POMC; Mus musculus Pomc; Pan troglodytes POMC; Rattus norvegicus Pomc
Leads to: step 8, step 9

(8) Transport
ACTH [exocytic vesicle] → ACTH
Activated by: Complex (Ca2+/SNARE COMPLEX) {active} [exocytic vesicle]
Where:
  ACTH: family of Homo sapiens POMC; Bos taurus POMC; Danio rerio pomca, pomcb; Monodelphis domestica POMC; Mus musculus Pomc; Pan troglodytes POMC; Rattus norvegicus Pomc
  Complex (Ca2+/SNARE COMPLEX) {active} = complex of Ca2+, SNARE COMPLEX
Leads to: release of glutocorticoids and epinephrine

(9) Transport
beta-endorphin [exocytic vesicle] → beta-endorphin
Activated by: Complex (Ca2+/SNARE COMPLEX) {active} [exocytic vesicle]
Leads to: pain reduction

Participating genes (31): CRH, CRHR1, CRHR2, GNA11, GNA14, GNAL, GNAQ, GNB1, GNB2, GNB3, GNB4, GNB5, GNG10, GNG12, GNG2, GNG3, GNG4, GNG5, GNG7, GNG8, GNGT2, POMC, SNAP23, SNAP25, SNAP29, STX3, VAMP1, VAMP2, VAMP3, VAMP8, proopiomelanocortin

Pathway: Cortocotropin releasing factor receptor signaling pathway
PANTHER Pathway P04380

Outcomes:
- pain reduction: activated by: beta-endorphin
- release of glutocorticoids and epinephrine: activated by: ACTH

15134857